ACP4 (Homo sapiens): relations recorded in HumanCyc
Pathway Commons derived these pairs by rule from the database's reactions. Any PMIDs belong to those reactions, and may not test the pair.

ACP4 catalyses a step that precedes the step catalysed by SULT1C3; SULT1E1.
ACP4 controls consumption of phosphate monoester.
ACP4 controls production of alcohol.